MNXR184927: reaction in the MetaNetX namespace

Reaction: RNA-with-3-prime-pp-5-prime-G-cap (MNXM1101139) + diphosphate (MNXM11) = GTP (MNXM1103553) + H(+) (MNXM1) + 3-Prime-Phosphate-Terminated-RNAs (MNXM728801)
Mass and charge balanced.
Compounds:
- RNA-with-3-prime-pp-5-prime-G-cap (MNXM1101139; seedM:cpd37035), C15H19N5O17P3*2, charge -3, SMILES [*]OP(=O)([O-])OC[C@H]1O[C@@H]([*])[C@H](O)[C@@H]1OP(=O)([O-])OP(=O)([O-])OC[C@H]1O[C@@H](N2C=NC3=C2N=C(N)NC3=O)[C@H](O)[C@@H]1O
- diphosphate (MNXM11; chebi:33019), HO7P2, charge -3, SMILES [H]OP(=O)([O-])OP(=O)([O-])[O-]
- GTP (MNXM1103553; chebi:37565), C10H12N5O14P3, charge -4, SMILES NC1=NC2=C(N=CN2[C@@H]2O[C@H](COP(=O)([O-])OP(=O)([O-])OP(=O)([O-])[O-])[C@@H](O)[C@H]2O)C(=O)N1
- H(+) (MNXM1; mnx:PROTON), H, charge 1, SMILES [H+]
- 3-Prime-Phosphate-Terminated-RNAs (MNXM728801; seedM:cpd22056), C5H7O10P2*2, charge -3, SMILES [*]OP(=O)([O-])OC[C@H]1O[C@@H]([*])[C@H](O)[C@@H]1OP(=O)([O-])[O-]

The same reaction in each source database:
- ModelSEED rxn43031: GTP + 3-Prime-Phosphate-Terminated-RNAs = PPi + RNA-with-3-prime-pp-5-prime-G-cap
